# Aminaphtone
KEGG drug D07566
Also called: Capillarema (TN)

## Properties
  Formula: C18H15NO4
  Exact mass: 309.1001
  Mol weight: 309.31

## Efficacy
  Antivaricose

## Comment
  Drug acting on the complex of varicose symptoms

## Cross-references
  CAS: 14748-94-8
  PubChem: 51091886
  LigandBox: D07566
  NIKKAJI: J227.174E
